MNXR180541: JM_Cre_538

Reaction: D-glucose 6-phosphate [side 1] + pyruvate [side 1] = Extracellular Glucose [side 2] + phosphoenolpyruvate [side 1]
Not balanced or not checked. Transport between compartments.

The same reaction in each source database:
- ModelSEED rxn34069 (JM_Cre_538): Phosphoenolpyruvate [inside] + Extracellular Glucose [outside] = Pyruvate [inside] + D-glucose-6-phosphate [inside]
